EC 2.4.1.339: beta-1,2-mannobiose phosphorylase (BRENDA)
Reaction: beta-D-mannopyranosyl-(1->2)-D-mannopyranose + phosphate = D-mannopyranose + alpha-D-mannose 1-phosphate
Class: Transferases > Glycosyltransferases > Hexosyltransferases

Protein:
- Thermoanaerobacter sp., Thermoanaerobacter sp. X-514 [Chiku 2014]
- lin0857 (Q92DF6); Listeria innocua [Tsuda 2015]

Substrates and products:
- beta-D-mannopyranosyl-(1->2)-beta-D-mannopyranosyl-(1->2)-D-mannopyranose + phosphate <=> beta-D-mannopyranosyl-(1->2)-D-mannopyranose + alpha-D-mannose 1-phosphate (the enzyme preferentially phosphorolyzes beta-1,2-Man2 over beta-1,2-Man3); Listeria innocua [Tsuda 2015]
- beta-D-mannopyranosyl-(1->2)-D-mannopyranose + alpha-D-mannose 1-phosphate <=> beta-D-mannopyranosyl-(1->2)-beta-D-mannopyranosyl-(1->2)-D-mannopyranose + phosphate (no production of tetrasaccharide is detected); Listeria innocua [Tsuda 2015]
- beta-D-mannopyranosyl-(1->2)-D-mannopyranose + phosphate <=> D-mannopyranose + alpha-D-mannose 1-phosphate; Thermoanaerobacter sp., Thermoanaerobacter sp. X-514 [Chiku 2014]
- beta-D-mannopyranosyl-(1->2)-D-mannopyranose + phosphate <=> D-mannopyranose + alpha-D-mannose 1-phosphate (the enzyme preferentially phosphorolyzes beta-1,2-Man2 over beta-1,2-Man3); Listeria innocua [Tsuda 2015]
- D-fructose + alpha-D-mannose 1-phosphate <=> ? + phosphate; Listeria innocua [Tsuda 2015]
- D-mannopyranose + alpha-D-mannose 1-phosphate <=> beta-D-mannopyranosyl-(1->2)-D-mannopyranose + phosphate; Listeria innocua [Tsuda 2015]

KM:
- 0.13 mM for phosphate (30°C, pH 7, cosubstrate: beta-D-mannopyranosyl-(1->2)-beta-D-mannopyranosyl-(1->2)-D-mannopyranose); Listeria innocua [Tsuda 2015]
- 0.19 mM for phosphate (30°C, pH 7, cosubstrate: beta-D-mannopyranosyl-(1->2)-D-mannopyranose); Listeria innocua [Tsuda 2015]
- 0.44 mM for beta-D-mannopyranosyl-(1->2)-D-mannopyranose (30°C, pH 7); Listeria innocua [Tsuda 2015]
- 1.5 mM for D-fructose (30°C, pH 6); Listeria innocua [Tsuda 2015]
- 2.1 mM for D-mannopyranose (30°C, pH 6); Listeria innocua [Tsuda 2015]
- 3.1 mM for alpha-D-mannose 1-phosphate (30°C, pH 6); Listeria innocua [Tsuda 2015]
- 4.1 mM for beta-D-mannopyranosyl-(1->2)-beta-D-mannopyranosyl-(1->2)-D-mannopyranose (30°C, pH 7); Listeria innocua [Tsuda 2015]
- 5.1 mM for beta-D-mannopyranosyl-(1->2)-D-mannopyranose (30°C, pH 6); Listeria innocua [Tsuda 2015]

kcat:
- 12 s-1 for beta-D-mannopyranosyl-(1->2)-beta-D-mannopyranosyl-(1->2)-D-mannopyranose (30°C, pH 7); Listeria innocua [Tsuda 2015]
- 12 s-1 for beta-D-mannopyranosyl-(1->2)-D-mannopyranose (30°C, pH 6); Listeria innocua [Tsuda 2015]
- 3.9 s-1 for D-fructose (30°C, pH 6); Listeria innocua [Tsuda 2015]
- 31 s-1 for D-mannopyranose (30°C, pH 6); Listeria innocua [Tsuda 2015]
- 33 s-1 for alpha-D-mannose 1-phosphate (30°C, pH 6); Listeria innocua [Tsuda 2015]
- 35 s-1 for beta-D-mannopyranosyl-(1->2)-D-mannopyranose (30°C, pH 7); Listeria innocua [Tsuda 2015]

kcat/KM:
- 11 mM-1 s-1 for alpha-D-mannose 1-phosphate (30°C, pH 6); Listeria innocua [Tsuda 2015]
- 15 mM-1 s-1 for D-mannopyranose (30°C, pH 6); Listeria innocua [Tsuda 2015]
- 2.3 mM-1 s-1 for beta-D-mannopyranosyl-(1->2)-D-mannopyranose (30°C, pH 6); Listeria innocua [Tsuda 2015]
- 2.7 mM-1 s-1 for D-fructose (30°C, pH 6); Listeria innocua [Tsuda 2015]
- 3 mM-1 s-1 for beta-D-mannopyranosyl-(1->2)-beta-D-mannopyranosyl-(1->2)-D-mannopyranose (30°C, pH 7); Listeria innocua [Tsuda 2015]
- 79 mM-1 s-1 for beta-D-mannopyranosyl-(1->2)-D-mannopyranose (30°C, pH 7); Listeria innocua [Tsuda 2015]

Subunits:
- dimer (2 * 40000, SDS-PAGE); Listeria innocua [Tsuda 2015]

Molecular weight:
- 40000 Da (2 * 40000, SDS-PAGE); Listeria innocua [Tsuda 2015]
- 88000 Da (gel filtration); Listeria innocua [Tsuda 2015]

pH optimum:
- 6 (synthetic reaction); Listeria innocua [Tsuda 2015]
- 7 (phosphorolytic reaction); Listeria innocua [Tsuda 2015]

pH range:
- 4.5-7.5 (pH 4.5: about 60% of maximal activity, pH 7.5: about 60% of maximal activity, synthetic reaction); Listeria innocua [Tsuda 2015]
- 5.5-8 (pH 5.5: about 75% of maximal activity, pH 8.0: about 60% of maximal activity, phosphorolytic reaction); Listeria innocua [Tsuda 2015]

pH stability:
- 5.5-9 (4°C, 24 h, stable); Listeria innocua [Tsuda 2015]

Thermal stability:
- 50 °C (stable up to 50°C during 15 min of incubation); Listeria innocua [Tsuda 2015]

Crystal structure:
- sitting drop vapor diffusion method at 20°C, crystals complexed with beta-1,2-Man2 and beta-1,2-Man3 are prepared by soaking in the cryoprotectant solution supplemented with 50 mM beta-1,2-Man2 or 10 mM beta-1,2-Man3. beta-1,2-Mannotriose is bound in a U-shape, interacting with a phosphate analog at both ends. Lin0857 has a unique dimer structure connected by a loop, and a significant openclose loop displacement iss observed for substrate entry. A long loop, which is exclusively present in Lin0857, covers the active site to limit the pocket size. A structural basis for substrate recognition and phosphorolysis is provided; Listeria innocua [Tsuda 2015]

Cloning:
- expression in Escherichia coli as a C-terminally (His)6-tagged protein; Listeria innocua [Tsuda 2015]

Names used:
- Lin0857; Listeria innocua [Tsuda 2015]

References:
[Chiku 2014] Chiku, K.; Nihira, T.; Suzuki, E.; Nishimoto, M.; Kitaoka, M.; Ohtsubo, K.; Nakai, H. Discovery of two beta-1,2-mannoside phosphorylases showing different chain-length specificities from Thermoanaerobacter sp. X-514 (2014), PLoS One, 9, e114882.
[Tsuda 2015] Tsuda, T.; Nihira, T.; Chiku, K.; Suzuki, E.; Arakawa, T.; Nishimoto, M.; Kitaoka, M.; Nakai, H.; Fushinobu, S. Characterization and crystal structure determination of beta-1,2-mannobiose phosphorylase from Listeria innocua (2015), FEBS Lett., 589, 3816-3821.